MNXR192096: barbiturate amidohydrolase (3-oxo-3-ureidopropanoate-forming)

Reaction: barbituric acid + H2O = 3-oxo-3-ureidopropanoate + H(+)
Mass and charge balanced.
Compounds:
- barbituric acid (MNXM1105970; chebi:16294), C4H4N2O3, charge 0, SMILES O=C1CC(=O)NC(=O)N1
- H2O (WATER; mnx:WATER), H2O, charge 0, SMILES [H]O[H]
- 3-oxo-3-ureidopropanoate (MNXM1891; chebi:58775), C4H5N2O4, charge -1, SMILES NC(=O)NC(=O)CC(=O)[O-]
- H(+) (MNXM1; mnx:PROTON), H, charge 1, SMILES [H+]
EC numbers: 3.5.2.1 (barbiturase)

The same reaction in each source database:
- KEGG R02139 (barbiturate amidohydrolase (3-oxo-3-ureidopropanoate-forming)): Barbiturate + H2O <=> 3-Oxo-3-ureidopropanoate
